Total Synthesis of (+)-Sorangicin A
Total Synthesis of (+)-Sorangicin A. Amos B. Smith, et al. J Am Chem Soc. ;131(34):12109-12111. PMC2749982, SF2

Although scalable routes to access bicyclic aldehyde (–)-2, tetrahydropyran (–)-3,, and dihydropyran (–)-10-epi-6, had been developed by our research group, the stereogenicity at C(10) in (–)-10-epi-6 required revision due to some confusion relating to this stereogenic center. Towards this end, we outline in the requisite inversion of the C(10) stereogenic center. Global desilylation of (–)-10-epi-6, followed by chemoselective silylation, furnished allylic alcohol (–)-7. Initial attempts to invert the C(10) center with Mitsunobu methods failed due to the predominance of an SN2’ pathway, favored by the steric nature of the C(1)–C(8) side chain. Recourse was thus made to a Ley oxidation/Luche reduction sequence, which generated the desired allylic alcohol (+)-8 as a single diastereomer. The high selectivity can be attributed to the same bulky side chain. Formal transposition of the TBS group, followed by standard protocols to introduce the sulfone unit furnished fragment (+)-10 in good yield (46% for the 8 steps).
